Curated chemical-gene interactions, Comparative Toxicogenomics Database
Organism: Rattus norvegicus

The compound results in increased expression of:
- Mir125b2, Mir146a (PMID 36029803)

The compound results in decreased activity of protein:
- Gpx1 (PMID 36029803)

The compound results in increased activity of protein:
- Tert (PMID 29717770)

Effects on cell and tissue processes:
- the compound results in decreased antioxidant activity, in Hippocampus (PMID 36029803)
- the compound results in increased membrane lipid catabolic process, in Hippocampus (PMID 36029803)

Compound: Stanozolol (MeSH D013197)
